EC 4.2.3.5: chorismate synthase (BRENDA) (part 2 of 2)
Reaction: 5-O-(1-carboxyvinyl)-3-phosphoshikimate = chorismate + phosphate

IC50:
- 0.25 mM for (6R)-6-fluoro-5-enoylpyruvylshikimate 3-phosphate (IC50 is 0.0005 mM when the enzyme is preincubated with the inhibitor, the IC50 is 0.25 mM when the enzyme is not preincubated with the inhibitor, inhibition is not absolutely irreversible); Escherichia coli [Osborne 2000]

KM:
- 0.0013-0.0022 mM for O5-(1-carboxyvinyl)-3-phosphoshikimate; Escherichia coli [Macheroux 1999]
- 0.0027 mM for 5-enolpyruvylshikimate 3-phosphate (wild-type enzyme); Neurospora crassa [Rauch 2008]
- 0.0027-0.007 mM for O5-(1-carboxyvinyl)-3-phosphoshikimate; Neurospora crassa [Macheroux 1999]
- 0.0097 mM for O5-(1-carboxyvinyl)-3-phosphoshikimate; Saccharomyces cerevisiae [Macheroux 1999]
- 0.011 mM for 5-enolpyruvylshikimate 3-phosphate (isozyme MatCS1); Solanum lycopersicum [Braun 1996]
- 0.011 mM for O5-(1-carboxyvinyl)-3-phosphoshikimate (enzyme form CS1); Solanum lycopersicum [Macheroux 1999]
- 0.0127 mM for 5-enolpyruvylshikimate 3-phosphate; Staphylococcus aureus [Horsburgh 1996]
- 0.0127 mM for O5-(1-carboxyvinyl)-3-phosphoshikimate; Staphylococcus aureus [Macheroux 1999]
- 0.027 mM for 5-enolpyruvylshikimate 3-phosphate; Euglena gracilis [Schaller 1991]
- 0.027 mM for O5-(1-carboxyvinyl)-3-phosphoshikimate; Euglena gracilis [Macheroux 1999]
- 0.043 mM for NADPH (FMN:NADPH oxidoreductase activity, wild-type enzyme); Neurospora crassa [Kitzing 2004]
- 0.047 mM for 5-enolpyruvylshikimate 3-phosphate; Capnoides sempervirens [Henstrand 1995b]
- 0.053 mM for O5-(1-carboxyvinyl)-3-phosphoshikimate; Capnoides sempervirens [Macheroux 1999]
- 0.08 mM for 5-enolpyruvylshikimate 3-phosphate (isozyme MatCS2); Solanum lycopersicum [Braun 1996]
- 0.08 mM for O5-(1-carboxyvinyl)-3-phosphoshikimate (enzyme form CS2); Solanum lycopersicum [Macheroux 1999]
- 0.11 mM for NADPH (FMN:NADPH oxidoreductase activity, mutant enzyme H17A); Neurospora crassa [Kitzing 2004]
- 0.28 mM for NADPH (FMN:NADPH oxidoreductase activity, mutant enzyme H106A); Neurospora crassa [Kitzing 2004]

kcat:
- value of double-mutant S16A/S127A with 5-enolpyruvylshikimate 3-phosphate as substrate is below the detection limit; Neurospora crassa [Rauch 2008]
- 0.0083 s-1 for NADH (kinetics of reduction of the MtCS-bound FMNox is determined using fixed amount of holoenzyme and varying levels of NADH); Mycobacterium tuberculosis [Ely 2008]
- 0.012 s-1 for 5-enolpyruvylshikimate 3-phosphate (mutant S16A); Neurospora crassa [Rauch 2008]
- 0.14 s-1 for 5-enolpyruvylshikimate 3-phosphate (mutant S127A); Neurospora crassa [Rauch 2008]
- 0.87 s-1 for 5-enolpyruvylshikimate 3-phosphate (wild-type enzyme); Neurospora crassa [Rauch 2008]

Specific activity:
- activity of mutant S127A is 6fold lower than that of the wild-type protein; Neurospora crassa [Rauch 2008]
- activity of mutant S16A is 70fold lower than that of the wild-type protein; Neurospora crassa [Rauch 2008]
- bifunctionality is determined by measurements of both chorismate synthase and NADH:FMN oxidoreductase activities; Mycobacterium tuberculosis [Ely 2008]
- chorismate synthase has an intrinsic NADPH: FMN oxidoreductase activity that enables the enzyme to generate the reduced FMN cofactor (bifunctionality); Neurospora crassa [Rauch 2008]
- in the presence of oxygen the CS activity is limited by the reoxidation of FMNred cofactor; Mycobacterium tuberculosis [Ely 2008]
- no activity of double-mutant protein S16A/S127A, replacement of both serine residues produces a synergistic effect; Neurospora crassa [Rauch 2008]
- 0.004 µmol/min/mg (CS activity); Mycobacterium tuberculosis [Ely 2008]
- 0.92 µmol/min/mg; Bacillus subtilis [Hasan 1978b]
- 14.8 µmol/min/mg; Escherichia coli [White 1988]
- 32.1 µmol/min/mg; Neurospora crassa [White 1988]
- 4 µmol/min/mg; Staphylococcus aureus [Horsburgh 1996]

Function:
- physiological function (mutant lacking chorismate synthase activity is unable to grow in minimal medium lacking aromatic amino acids. Bacterial growth of the mutant in rice leaves is severely reduced. Mutation also affects pigment production in Xanthomonas oryzae pv. oryzae. Mutation of the gene additionally affects the expression of downstream located genes Xoo3260 (2-hydroxyacid dehydrogenase), Xoo3259 (asd), Xoo3258 (FimV), Xoo3255 (truA), and Xoo3254 (trpF)); Xanthomonas oryzae pv. oryzae [Song 2012]

Expression:
- down-regulated (the enzyme shows decreased levels of expression after storage for 4 days at 20°C (about 25% expression level compared to fruits stored at 4°C)); Cucumis melo [Cocetta 2018]

Localisation:
- chloroplast; Pisum sativum [Mousdale 1986]
- cytosol (parasite cytosol); Plasmodium falciparum [Fitzpatrick 2001b]

Source tissue:
- cell culture; Mycobacterium tuberculosis, Neurospora crassa [Ely 2008, Rauch 2008]
- cell suspension culture; Capnoides sempervirens [Schaller 1990]
- flower; Solanum lycopersicum [Goerlach 1993]
- fruit; Cucumis melo [Cocetta 2018]
- root; Solanum lycopersicum [Goerlach 1993]
- seedling; Pisum sativum [Mousdale 1986]

Post-translational modification:
- proteolytic modification (the precursor protein has a MW of 46871, enzyme form CS2); Solanum lycopersicum [Macheroux 1999]
- proteolytic modification (the precursor protein has a MW of 47722 Da); Capnoides sempervirens [Macheroux 1999]
- proteolytic modification (the precursor protein has a MW of 47722, enzyme form CS1); Solanum lycopersicum [Macheroux 1999]

Variants:
- D367A (comparable to the wild-type enzyme with respect to substrate and cofactor binding, but activity significantly lower); Neurospora crassa [Rauch 2007]
- D367N (comparable to the wild-type enzyme with respect to substrate and cofactor binding, but activity significantly lower); Neurospora crassa [Rauch 2007]
- H106A (activity 10fold decreased); Neurospora crassa [Dias 2007]
- H106A (mutant enzyme with 20fold reduced activity); Neurospora crassa [Kitzing 2004]
- H17A (activity 20fold decreased); Neurospora crassa [Dias 2007]
- H17A (mutant enzyme with 10fold reduced activity); Neurospora crassa [Kitzing 2004]
- S127A (amino acid replacements are performed using the QuikChange site-directed mutagenesis kit); Neurospora crassa [Rauch 2008]
- S16A (amino acid replacements are performed using the QuikChange site-directed mutagenesis kit); Neurospora crassa [Rauch 2008]
- S16A/S127A (double-mutant protein); Neurospora crassa [Rauch 2008]

Subunits:
- x * 24000, SDS-PAGE; Bacillus subtilis [Hasan 1978a, Hasan 1978b]
- x * 39100, calculated from amino acid sequence; Escherichia coli [Slesareva 2017]
- x * 40000, SDS-PAGE; Escherichia coli [Millar 1986]
- x * 40800, calculated from amino acid sequence; Saccharomyces cerevisiae [Slesareva 2017]
- x * 41700; Euglena gracilis [Macheroux 1999]
- x * 41700, SDS-PAGE; Euglena gracilis [Schaller 1991]
- x * 42188, calculated from amino acid sequence; Listeria monocytogenes [Hossain 2015]
- x * 59000, calculated; Plasmodium falciparum [Tapas 2011]
- dimer (2 * 40800, dimer or tetramer); Saccharomyces cerevisiae [Macheroux 1999]
- dimer (2 * 41605, dimer or tetramer, enzyme form CS2); Solanum lycopersicum [Macheroux 1999]
- dimer (2 * 41771); Capnoides sempervirens [Macheroux 1999]
- dimer (2 * 41900, SDS-PAGE); Capnoides sempervirens [Schaller 1990]
- dimer (2 * 41902, dimer or tetramer, enzyme form CS1); Solanum lycopersicum [Macheroux 1999]
- dimer (2 * 46400, dimer or tetramer); Neurospora crassa [Macheroux 1999]
- dimer (2 * 55000, SDS-PAGE); Neurospora crassa [Gaertner 1987, Welch 1974]
- dimer (analytical ultracentrifugation, low equilibrium between dimer and tetramer); Mycobacterium tuberculosis [Dias 2006]
- dimer (in solution, determined by gel filtration chromatography); Mycobacterium tuberculosis [Ely 2008]
- tetramer; Streptococcus pneumoniae, Shigella flexneri [Maclean 2003, Zhou 2006]
- tetramer (4 * 38000, SDS-PAGE); Escherichia coli [White 1988]
- tetramer (4 * 39138); Escherichia coli [Macheroux 1999]
- tetramer (4 * 40800, dimer or tetramer); Saccharomyces cerevisiae [Macheroux 1999]
- tetramer (4 * 41605, dimer or tetramer, enzyme form CS2); Solanum lycopersicum [Macheroux 1999]
- tetramer (4 * 41754, calculation from amino acid sequence); Thermotoga maritima [Fitzpatrick 2001a]
- tetramer (4 * 41902, dimer or tetramer, enzyme form CS1); Solanum lycopersicum [Macheroux 1999]
- tetramer (4 * 42000, SDS-PAGE); Thermotoga maritima [Fitzpatrick 2001a]
- tetramer (4 * 43024, electrospray mass spectrometry); Staphylococcus aureus [Horsburgh 1996]
- tetramer (4 * 43026); Staphylococcus aureus [Macheroux 1999]
- tetramer (4 * 46400, dimer or tetramer); Neurospora crassa [Macheroux 1999]
- tetramer (4 * 50000, SDS-PAGE); Neurospora crassa [White 1988]
- tetramer (crystallization data, low equilibrium between dimer and tetramer); Mycobacterium tuberculosis [Dias 2006]
- trimer (heterotrimer); Bacillus subtilis [Macheroux 1999]

Molecular weight:
- 110000 Da (sucrose density gradient centrifugation); Neurospora crassa [Welch 1974]
- 110000-138000 Da (gel filtration); Euglena gracilis [Schaller 1991]
- 144000 Da (gel filtration after cross-linkage with dimethyl suberimidate); Escherichia coli [White 1988]
- 186800 Da (gel filtration); Staphylococcus aureus [Horsburgh 1996]
- 190000 Da (nondenaturing PAGE); Escherichia coli [Macheroux 1998]
- 198000 Da (dynamic light scattering analysis); Helicobacter pylori [Ahn 2003]
- 198000 Da (gel filtration after cross-linkage with dimethyl suberimidate); Neurospora crassa [White 1988]
- 200000 Da (non-denaturing PAGE in presence of O5-(1-carboxyvinyl)-3-phosphoshikimate and FMN); Thermotoga maritima [Fitzpatrick 2001a]
- 24000 Da (x * 24000, SDS-PAGE); Bacillus subtilis [Hasan 1978a, Hasan 1978b]
- 38000 Da (4 * 38000, SDS-PAGE); Escherichia coli [White 1988]
- 39138 Da (4 * 39138); Escherichia coli [Macheroux 1999]
- 40000 Da (x * 40000, SDS-PAGE); Escherichia coli [Millar 1986]
- 40800 Da (2 * 40800, dimer or tetramer); Saccharomyces cerevisiae [Macheroux 1999]
- 40800 Da (4 * 40800, dimer or tetramer); Saccharomyces cerevisiae [Macheroux 1999]
- 41605 Da (2 * 41605, dimer or tetramer, enzyme form CS2); Solanum lycopersicum [Macheroux 1999]
- 41605 Da (4 * 41605, dimer or tetramer, enzyme form CS2); Solanum lycopersicum [Macheroux 1999]
- 41700 Da (x * 41700); Euglena gracilis [Macheroux 1999]
- 41700 Da (x * 41700, SDS-PAGE); Euglena gracilis [Schaller 1991]
- 41754 Da (4 * 41754, calculation from amino acid sequence); Thermotoga maritima [Fitzpatrick 2001a]
- 41771 Da (2 * 41771); Capnoides sempervirens [Macheroux 1999]
- 41800 Da (determined by sodium dodecyl sulfate polyacrylamide gel electrophoresis analysis and electrospray mass spectrometry); Mycobacterium tuberculosis [Ely 2008]
- 41900 Da (2 * 41900, SDS-PAGE); Capnoides sempervirens [Schaller 1990]
- 41902 Da (2 * 41902, dimer or tetramer, enzyme form CS1); Solanum lycopersicum [Macheroux 1999]
- 41902 Da (4 * 41902, dimer or tetramer, enzyme form CS1); Solanum lycopersicum [Macheroux 1999]
- 42000 Da (4 * 42000, SDS-PAGE); Thermotoga maritima [Fitzpatrick 2001a]
- 43024 Da (4 * 43024, electrospray mass spectrometry); Staphylococcus aureus [Horsburgh 1996]
- 43026 Da (4 * 43026); Staphylococcus aureus [Macheroux 1999]
- 46400 Da (2 * 46400, dimer or tetramer); Neurospora crassa [Macheroux 1999]
- 46400 Da (4 * 46400, dimer or tetramer); Neurospora crassa [Macheroux 1999]
- 50000 Da (4 * 50000, SDS-PAGE); Neurospora crassa [White 1988]
- 55000 Da (2 * 55000, SDS-PAGE); Neurospora crassa [Gaertner 1987, Welch 1974]
- 59000 Da (x * 59000, calculated); Plasmodium falciparum [Tapas 2011]
- 80100 Da (gel filtration); Capnoides sempervirens [Schaller 1990]

pH optimum:
- 6-8 (enzyme form CS1); Solanum lycopersicum [Macheroux 1999]
- 6-8 (enzyme form CS2); Solanum lycopersicum [Macheroux 1999]
- 6.5-8.5; Escherichia coli [Macheroux 1999]
- 7-8.5; Neurospora crassa [Macheroux 1999]
- 7.5 (assay at); Neurospora crassa [Rauch 2008]
- 8; Capnoides sempervirens [Macheroux 1999]
- 8.2; Euglena gracilis [Schaller 1991, Macheroux 1999]

Temperature optimum:
- 25 °C (assay at); Neurospora crassa [Rauch 2008]
- 25 °C (assay at, CS activity and FMN-reductase activity); Mycobacterium tuberculosis [Ely 2008]

pI:
- 4.9; Neurospora crassa [Macheroux 1999]
- 5; Capnoides sempervirens [Macheroux 1999]
- 5.5; Euglena gracilis, Bacillus subtilis [Macheroux 1999]
- 6.6 (calculated from amino acid sequence); Listeria monocytogenes [Hossain 2015]
- 6.8 (calculated); Plasmodium falciparum [Tapas 2011]

Thermal stability:
- 92 °C (melting temperature above); Thermotoga maritima [Fitzpatrick 2001a]

Stability:
- apparent stability of all mutant proteins is comparable to that of the wild-type enzyme; Neurospora crassa [Rauch 2008]
- bovine serum albumin stabilizes; Neurospora crassa [Gaertner 1987, Welch 1974]

Storage:
- -15°C, 0.1 M potassium phosphate buffer, pH 7.0, 0.1 mM EDTA, 0.2 mM dithiothreitol, more than 6 months; Neurospora crassa [Welch 1974]
- -15°C, several months; Escherichia coli [Morell 1967]
- -20°C, 0.05 mM Tris-HCl, pH 7.5, 0.01 mM FMN, 10% glycerol, 3 mM mercaptoethanol, 4 months; Bacillus subtilis [Hasan 1978b]
- -20°C, 50 mM Tris-HCl buffer, pH 7.5, 0.4 mM dithiothreitol, 50% glycerol; Escherichia coli, Neurospora crassa [White 1988]
- 4°C, 2 weeks; Bacillus subtilis [Hasan 1978b]
- liquid nitrogen; Neurospora crassa [Gaertner 1987]

Crystal structure:
- beta-alpha-beta sandwich structure; Mycobacterium tuberculosis [Dias 2006]
- crystal structure of chorismate synthase in both FMN-bound and FMN-free form. It is a tetrameric enzyme, with each monomer possessing a novel beta-alpha-beta sandwich fold; Helicobacter pylori [Ahn 2004]
- crystal structure of the enzyme reveals a novel beta alpha beta sandwich topology; Aquifex aeolicus [Viola 2003]
- hanging drop vapour diffusion method, three-dimensional X-ray structure from selenomethionine-labeled crystals at 2.2 A resolution. The structure shows a novel beta,alpha,beta,alpha fold consisting of an alternate tight packing of two alpha-helical and two beta-sheet layers. The molecule is arranged as a tight tetramer with D2 symmetry; Saccharomyces cerevisiae [Quevillon-Cheruel 2004]
- hanging-drop vapour diffusion method. Crystal streucture solved at 1.0 A; Streptococcus pneumoniae [Maclean 2003]
- hanging-drop vapour-diffusion method, crystallization at 296 K using polyethylene glycol 400 as precipitant, recombinant enzyme fused with an eight-residue C-terminal tag; Helicobacter pylori [Ahn 2003]
- homology modeling of structure of chorismate synthase along with cofactor FMN using crystal structure of Helicobacter pylori chorismate synthase. Each monomer of Plasmodium falciparum chorismate synthase consists of 10 helices and 13 sheets. The core of monomer has a unique beta-alpha-beta sandwich fold that appears as a three layered structure in the predicted model. This unique fold consists of two antiparallel five stranded beta-sheet layers and four alpha-helices which are sandwiched between these two beta-sheet layers. The unique beta-alpha-beta-sandwich provides a scaffold for cofactor and substrate binding. The residues involved in polar interactions with substrate 5-enolpyruvylshikimate-3-phosphate are Arg46, Lys60, Asp61, Lys90, Ser121, Ser122 and Arg491; Plasmodium falciparum [Tapas 2011]
- modelling the conversion of 5-enolpyruvylshikimate-3-phosphate to chorismate in chorismate synthase unsing B3LYP density functional theory and ab initio QM/MM methods, based on PDB entry 1QXO. In the reaction mechanism phosphate elimination precedes proton transfer. B3LYP predicts reaction energetics that are qualitatively wrong; Streptococcus pneumoniae [Lawan 2014]

Cloning:
- cloning and expression in Escherichia coli strain Rosetta(DE3) in the absence of IPTG induction, heterologous overexpression of the MtCS protein; Mycobacterium tuberculosis [Ely 2008]
- expressed in Escherichia coli strains BL21(DE3) and DV1017 (the latter lacks chorismate synthase activity); Escherichia coli, Saccharomyces cerevisiae [Slesareva 2017]
- expressed in Saccharomyces cerevisiae; Verticillium longisporum [Singh 2010]
- expression in a chorismate synthase deficient Saccharomyces cerevisiae strain; Bacillus subtilis, Escherichia coli, Solanum lycopersicum, Plasmodium falciparum, Tetrahymena thermophila, Vitis vinifera, Toxoplasma gondii [Ehammer 2007]
- expression in Escherichia coli; Neurospora crassa, Capnoides sempervirens, Solanum lycopersicum, Thermotoga maritima [Henstrand 1995a, Henstrand 1995b, Braun 1996, Fitzpatrick 2001a, Kitzing 2001]
- mutant proteins are heterologously expressed in Escherichia coli, strain BL21(DE3)RP; Neurospora crassa [Rauch 2008]
- overexpression in Escherichia coli; Escherichia coli, Staphylococcus aureus [Millar 1986, Horsburgh 1996]
- overexpression in Escherichia coli, fused with an eight-residue C-terminal tag; Helicobacter pylori [Ahn 2003]

Purification:
- by two-step chromatographic procedure; Neurospora crassa [Rauch 2008]
- by using a 3-step purification (anion exchange, hydrophobic interaction and anion exchange chromatography); Mycobacterium tuberculosis [Ely 2008]
- expressed in Escherichia coli; Neurospora crassa, Capnoides sempervirens, Solanum lycopersicum [Henstrand 1995a, Henstrand 1995b, Braun 1996]
- recombinant enzyme; Thermotoga maritima [Fitzpatrick 2001a]
- recombinant enzyme fused with an eight-residue C-terminal tag; Helicobacter pylori [Ahn 2003]
- together with NADPH dependent flavin reductase; Bacillus subtilis [Hasan 1978a, Hasan 1978b]

Application:
- drug development (enzymes of shikimate pathway are attractive targets to the development of antitubercular agents); Mycobacterium tuberculosis [Ely 2008]

Names used:
- 5-O-(1-carboxyvinyl)-3-phosphoshikimate phosphate lyase; Mycobacterium tuberculosis [Ely 2008]
- ARO2; Saccharomyces cerevisiae [Slesareva 2017]
- aroC; Plasmodium falciparum, Escherichia coli [Tapas 2011, Slesareva 2017]
- aroF; Mycobacterium tuberculosis [Ely 2008]
- chorismate synthase; Neurospora crassa, Mycobacterium tuberculosis, Streptococcus pneumoniae, Salmonella enterica, Yersinia enterocolitica, Brucella suis, Shigella flexneri, Bacillus subtilis, Escherichia coli, Solanum lycopersicum, Plasmodium falciparum, Tetrahymena thermophila, Vitis vinifera, Toxoplasma gondii, Verticillium longisporum, Hordeum vulgare [Rauch 2007, Fernandes 2007, Dias 2007, Zhou 2006, Ehammer 2007, Ely 2008, Rauch 2008, Singh 2010, Hu 2009]
- chorismate synthetase; Cucumis melo [Cocetta 2018]
- CS; Neurospora crassa, Mycobacterium tuberculosis [Kitzing 2004, Ely 2008]
- CS1; Solanum lycopersicum, Cucumis melo [Macheroux 1999, Cocetta 2018]
- CS2; Solanum lycopersicum [Macheroux 1999]
- MtCS; Mycobacterium tuberculosis [Ely 2008]
- Vlaro2; Verticillium longisporum [Singh 2010]

pH Optimum:
- 7 8; Neurospora crassa [Gaertner 1973]

Organism:
- tomato; Solanum lycopersicum [Goerlach 1993]

References:
[Hasan 1978a] Hasan, N.; Nester, E.W. Dehydroquinate synthase in Bacillus subtilis. An enzyme associated with chorismate synthase and flavin reductase (1978), J. Biol. Chem., 253, 4999-5004.
[White 1988] White, P.J.; Millar, G.; Coggins, J.R. The overexpression, purification and complete amino acid sequence of chorismate synthase from Escherichia coli K12 and its comparison with the enzyme from Neurospora crassa (1988), Biochem. J., 251, 313-322.
[Gaertner 1987] Gaertner, F.H. Chorismate synthase: A bifunctional enzyme in Neurospora crassa (1987), Methods Enzymol., 142, 362-366.
[Mousdale 1986] Mousdale, D.M.; Coggins, J.R. Detection and subcellular localization of a higher plant chorismate synthase (1986), FEBS Lett., 205, 328-332.
[Millar 1986] Millar, G.; Anton, I.A.; Mousdale, D.M.; White, P.J.; Coggins, J.R. Cloning and overexpression of the Escherichia coli aroC gene encoding the enzyme chorismate synthase (1986), Biochem. Soc. Trans., 14, 262-263.
[Hasan 1978b] Hasan, N.; Nester, E.W. Purification and properties of chorismate synthase from Bacillus subtilis (1978), J. Biol. Chem., 253, 4993-4998.
[Welch 1974] Welch, G.R.; Cole, K.W.; Gaertner, F.H. Chorismate synthase of Neurospora crassa: A flavoprotein (1974), Arch. Biochem. Biophys., 165, 505-518.
[Gaertner 1973] Gaertner, F.H.; Cole, K.W. Properties of chorismate synthase in Neurospora crassa (1973), J. Biol. Chem., 248, 4602-4609.
[Morell 1967] Morell, H.; Clark, M.J.; Knowles, P.F.; Sprinson, D.B. The enzymic synthesis of chorismic and prephenic acids from 3-enolpyruvylshikimic acid 5-phosphate (1967), J. Biol. Chem., 242, 82-90.
[Macheroux 1998] Macheroux, P.; Schoenbrunn, E.; Svergun, D.I.; Volkov, V.V.; Koch, M.H.J.; Bornemann, S.; Thorneley, R.N.F. Evidence for a major structural change in Escherichia coli chorismate synthase induced by flavin and substrate binding (1998), Biochem. J., 335, 319-327.
[Henstrand 1995a] Henstrand, J.M.; Amrhein, N.; Schmid, J. Cloning and characterization of a heterologously expressed bifunctional chorismate synthase/flavin reductase from Neurospora crassa (1995), J. Biol. Chem., 270, 20447-20452.
[Goerlach 1993] Goerlach, J.; Schmid, J.; Amrhein, N. Differential expression of tomato (Lycopersicon esculentum L.) genes encoding shikimate pathway isoenzymes. II. Chorismate synthase (1993), Plant Mol. Biol., 23, 707-716.
[Horsburgh 1996] Horsburgh, M.J.; Foster, T.J.; Barth, P.T.; Coggins, J.R. Chorismate synthase from Staphylococcus aureus (1996), Microbiology, 142, 2943-2950.
[Henstrand 1995b] Henstrand, J.M.; Schmid, J.; Amrhein, N. Only the mature form of the plastidic chorismate synthase is enzymatically active (1995), Plant Physiol., 108, 1127-1132.
[Schaller 1991] Schaller, A.; van Afferden, M.; Windhofer, V.; Buelow, S.; Abel, G.; Schmid, J.; Amrhein, N. Purification and characterization of chorismate synthase from Euglena gracilis (1991), Plant Physiol., 97, 1271-1279.
[Braun 1996] Braun, M.; Henstrand, J.M.; Goerlach, J.; Amrhein, N.; Schmid, J. Enzymatic properties of chorismate synthase isozymes of tomato (Lycopersicon esculentum Mill.) (1996), Planta, 200, 64-70.
[Schaller 1990] Schaller, A.; Windhofer, V.; Amrhein, N. Purification of chorismate synthase from a cell culture of the higher plant Corydalis sempervirens Pers (1990), Arch. Biochem. Biophys., 282, 437-442.
[Ahn 2003] Ahn, H.J.; Yang, J.K.; Lee, B.I.; Yoon, H.J.; Kim, H.W.; Suh, S.W. Crystallization and preliminary X-ray crystallographic studies of chorismate synthase from Helicobacter pylori (2003), Acta Crystallogr. Sect. D, 59, 569-571.
[Osborne 2000] Osborne, A.; Thorneley, R.N.; Abell, C.; Bornemann, S. Studies with substrate and cofactor analogues provide evidence for a radical mechanism in the chorismate synthase reaction (2000), J. Biol. Chem., 275, 35825-35830.
[Fitzpatrick 2001a] Fitzpatrick, T.B.; Killer, P.; Thomas, R.M.; Jelesarov, I.; Amrhein, N.; Macheroux, P. Chorismate synthase from the hyperthermophile Thermotoga maritima combines thermostability and increased rigidity with catalytic and spectral properties similar to mesophilic counterparts (2001), J. Biol. Chem., 276, 18052-18059.
[Kitzing 2001] Kitzing, K.; Macheroux, P.; Amrhein, N. Spectroscopic and kinetic characterization of the bifunctional chorismate synthase from Neurospora crassa: evidence for a common binding site for 5-enolpyruvylshikimate 3-phosphate and NADPH (2001), J. Biol. Chem., 276, 42658-42666.
[Quevillon-Cheruel 2004] Quevillon-Cheruel, S.; Leulliot, N.; Meyer, P.; Graille, M.; Bremang, M.; Blondeau, K.; Sorel, I.; Poupon, A.; Janin, J.; van Tilbeurgh, H. Crystal structure of the bifunctional chorismate synthase from Saccharomyces cerevisiae (2004), J. Biol. Chem., 279, 619-625.
[Kitzing 2004] Kitzing, K.; Auweter, S.; Amrhein, N.; Macheroux, P. Mechanism of chorismate synthase. Role of the two invariant histidine residues in the active site (2004), J. Biol. Chem., 279, 9451-9461.
[Ahn 2004] Ahn, H.J.; Yoon, H.J.; Lee, B.2nd.; Suh, S.W. Crystal structure of chorismate synthase: a novel FMN-binding protein fold and functional insights (2004), J. Mol. Biol., 336, 903-915.
[Fitzpatrick 2001b] Fitzpatrick, T.; Ricken, S.; Lanzer, M.; Amrhein, N.; Macheroux, P.; Kappes, B. Subcellular localization and characterization of chorismate synthase in the apicomplexan Plasmodium falciparum (2001), Mol. Microbiol., 40, 65-75.
[Macheroux 1999] Macheroux, P.; Schmid, J.; Amrhein, N.; Schaller, A. A unique reaction in a common pathway. Mechanism and function of chorismate synthase in the shikimate pathway (1999), Planta, 207, 325-334.
[Viola 2003] Viola, C.M.; Saridakis, V.; Christendat, D. Crystal structure of chorismate synthase from Aquifex aeolicus reveals a novel beta alpha beta sandwich topology (2003), Proteins Struct. Funct. Bioinform., 54, 166-169.
[Maclean 2003] Maclean, J.; Ali, S. The structure of chorismate synthase reveals a novel flavin binding site fundamental to a unique chemical reaction (2003), Structure, 11, 1499-1511.
[Dias 2006] Dias, M.V.; Borges, J.C.; Ely, F.; Pereira, J.H.; Canduri, F.; Ramos, C.H.; Frazzon, J.; Palma, M.S.; Basso, L.A.; Santos, D.S.; de Azevedo, W.F., Jr. Structure of chorismate synthase from Mycobacterium tuberculosis (2006), J. Struct. Biol., 154, 130-143.
[Rauch 2007] Rauch, G.; Ehammer, H.; Bornemann, S.; Macheroux, P. Mutagenic analysis of an invariant aspartate residue in chorismate synthase supports its role as an active site base (2007), Biochemistry, 46, 3768-3774.
[Fernandes 2007] Fernandes, C.L.; Breda, A.; Santos, D.S.; Basso, L.A.; Souza, O.N. A structural model for chorismate synthase from Mycobacterium tuberculosis in complex with coenzyme and substrate (2007), Comput. Biol. Med., 37, 149-158.
[Dias 2007] Dias, M.V.; Ely, F.; Palma, M.S.; de Azevedo, W.F.; Basso, L.A.; Santos, D.S. Chorismate synthase: an attractive target for drug development against orphan diseases (2007), Curr. Drug Targets, 8, 437-444.
[Zhou 2006] Zhou, H.; Singh, N.J.; Kim, K.S. Homology modeling and molecular dynamics study of chorismate synthase from Shigella flexneri (2006), J. Mol. Graph. Model., 25, 434-441.
[Ehammer 2007] Ehammer, H.; Rauch, G.; Prem, A.; Kappes, B.; Macheroux, P. Conservation of NADPH utilization by chorismate synthase and its implications for the evolution of the shikimate pathway (2007), Mol. Microbiol., 65, 1249-1257.
[Ely 2008] Ely, F.; Nunes, J.E.; Schroeder, E.K.; Frazzon, J.; Palma, M.S.; Santos, D.S.; Basso, L.A. The Mycobacterium tuberculosis Rv2540c DNA sequence encodes a bifunctional chorismate synthase (2008), BMC Biochem., 9, 13.
[Rauch 2008] Rauch, G.; Ehammer, H.; Bornemann, S.; Macheroux, P. Replacement of two invariant serine residues in chorismate synthase provides evidence that a proton relay system is essential for intermediate formation and catalytic activity (2008), FEBS J., 275, 1464-1473.
[Singh 2010] Singh, S.; Braus-Stromeyer, S.A.; Timpner, C.; Tran, V.T.; Lohaus, G.; Reusche, M.; Knuefer, J.; Teichmann, T.; von Tiedemann, A.; Braus, G.H. Silencing of Vlaro2 for chorismate synthase revealed that the phytopathogen Verticillium longisporum induces the cross-pathway control in the xylem (2010), Appl. Microbiol. Biotechnol., 85, 1961-1976.
[Hu 2009] Hu, P.; Meng, Y.; Wise, R.P. Functional contribution of chorismate synthase, anthranilate synthase, and chorismate mutase to penetration resistance in barley-powdery mildew interactions (2009), Mol. Plant Microbe Interact., 22, 311-320.
[Tapas 2011] Tapas, S.; Kumar, A.; Dhindwal, S.; Preeti, S.; Kumar, P. Structural analysis of chorismate synthase from Plasmodium falciparum: A novel target for antimalaria drug discovery (2011), Int. J. Biol. Macromol., 49, 767-777.
[Lawan 2014] Lawan, N.; Ranaghan, K.; Manby, F.; Mulholland, A. Comparison of DFT and ab initio QM/MM methods for modelling reaction in chorismate synthase (2014), Chem. Phys. Lett., 608, 380-385.
[Song 2012] Song, E.S.; Park, Y.J.; Noh, T.H.; Kim, Y.T.; Kim, J.G.; Cho, H.; Lee, B.M. Functional analysis of the aroC gene encoding chorismate synthase from Xanthomonas oryzae pathovar oryzae (2012), Microbiol. Res., 167, 326-331.
[Cocetta 2018] Cocetta, G.; Spadafora, N.; Cavaiuolo, M.; Bulgari, R.; Rogers, H.; Spinardi, A.; Müller, C.; Ferrante, A. Effect of temperature and cut size on the volatile organic compound profile, and expression of chorismate synthase in fresh-cut melon (2018), Acta Hortic., 1194, 1175-1180 .
[Slesareva 2017] Slesareva, A.; Kuhn, L.; Doroshenko, V. Comparative analysis of mono- and bifunctional chorismate synthases in Escherichia coli cells capable and incapable of phenylalanine production (2017), Appl. Biochem. Microbiol., 53, 867-873 .
[Hossain 2015] Hossain, M.M.; Roy, P.K.; Mosnaz, A.T.; Shakil, S.K.; Hasan, M.M.; Prodhan, S.H. Structural analysis and molecular docking of potential ligands with chorismate synthase of Listeria monocytogenes a novel antibacterial drug target (2015), Indian J. Biochem. Biophys., 52, 45-59 .